Curated chemical-gene interactions, Comparative Toxicogenomics Database
Organism: Homo sapiens

The compound results in decreased activity of protein:
- CYP1A1, CYP2C19, CYP2C9, CYP2D6, CYP3A4 (PMID 10805063)
- AR, ESR1, NR1H4 (PMID 25257666)
- CYP2J2 (PMID 30965050)

The compound results in increased expression of mRNA:
- CYP1A1, CYP1A2, CYP2A6, CYP2B6, CYP3A4 (PMID 27732883)

The compound results in increased activity of protein:
- AHR, NR1I2 (PMID 27732883)
- NR1H4 (PMID 25257666)

The compound results in increased expression of protein:
- CYP2A6, CYP2B6 (PMID 27732883)

Interactions in context:
- the compound inhibits the reaction [ABCB1 protein results in increased transport of Digoxin] (PMID 11895100)
- the compound inhibits the reaction [AGT protein results in increased abundance of Aldosterone] (PMID 18331727)
- the compound inhibits the reaction [AGT protein results in increased expression of CYP11B1 mRNA] (PMID 18331727)
- the compound inhibits the reaction [AGT protein results in increased uptake of Calcium] (PMID 18331727)
- [Valsartan co-treated with the compound] inhibits the reaction [AGT protein results in increased abundance of Aldosterone] (PMID 18331727)
- the compound inhibits the reaction [Potassium Chloride results in increased expression of CYP11B1 mRNA] (PMID 18331727)
- the compound inhibits the reaction [Potassium Chloride results in increased expression of CYP11B2 mRNA] (PMID 18331727)
- the compound results in increased expression of and results in decreased activity of CYP3A4 protein (PMID 27732883)
- the compound inhibits the reaction [Chenodeoxycholic Acid promotes the reaction [NCOA2 protein modified form binds to NR1H4 protein]] (PMID 27773686)
- the compound inhibits the reaction [pregna-4,17-diene-3,16-dione results in decreased activity of NR1H4 protein] (PMID 25257666)

Effects on cell and tissue processes:
- the compound results in decreased regulation of blood pressure, in Cardiovascular System (PMID 18037772)

Compound: benidipine (MeSH C061004)
